References for The Pseudomonas OprP Porin (POP) Family (TC 1.B.5)
============================================================

Benz, R., C. Egli, and R.E. Hancock. (1993). Anion transport through the phosphate-specific OprP-channel of the Pseudomonas aeruginosa outer membrane: effects of phosphate, di- and tribasic anions and of negatively-charged lipids. Biochim. Biophys. Acta. 1149: 224-230.
Citak, F., I. Ghai, F. Rosenkötter, L. Benier, M. Winterhalter, and R. Wagner. (2018). Probing transport of fosfomycin through substrate specific OprO and OprP from Pseudomonas aeruginosa. Biochem. Biophys. Res. Commun. 495: 1454-1460.
Hancock, R.E., C. Egli, R. Benz, and R.J. Siehnel. (1992). Overexpression in Escherichia coli and functional analysis of a novel PPi-selective porin, oprO, from Pseudomonas aeruginosa. J. Bacteriol. 174: 471-476.
Hancock, R.E.W., R. Siehnel and N. Martin (1990). Outer membrane proteins of Pseudomonas. Mol. Microbiol. 4: 1069-1075.
Jeanteur, D., J.H. Lakey and F. Pattus (1991). The bacterial porin superfamily: sequence alignment and structure prediction. Mol. Microbiol. 5: 2153-2164.
Jeanteur, D., J.H. Lakey and F. Pattus (1994). The porin superfamily: diversity and common features. In: Bacterial Cell Wall. Edited by Ghuysen, J.M., Hakenbeck, R. Elsevier, Amsterdam, pp. 363-380.
Lapierre, J. and J.S. Hub. (2023). Converging PMF Calculations of Antibiotic Permeation across an Outer Membrane Porin with Subkilocalorie per Mole Accuracy. J Chem Inf Model 63: 5319-5330.
Modi, N., I. Bárcena-Uribarri, M. Bains, R. Benz, R.E. Hancock, and U. Kleinekathöfer. (2013). Role of the central arginine R133 toward the ion selectivity of the phosphate specific channel OprP: effects of charge and solvation. Biochemistry 52: 5522-5532.
Modi, N., I. Bárcena-Uribarri, M. Bains, R. Benz, R.E. Hancock, and U. Kleinekathöfer. (2015). Tuning the affinity of anion binding sites in porin channels with negatively charged residues: molecular details for OprP. ACS Chem Biol 10: 441-451.
Modi, N., S. Ganguly, I. Bárcena-Uribarri, R. Benz, B. van den Berg, and U. Kleinekathöfer. (2015). Structure, Dynamics, and Substrate Specificity of the OprO Porin from Pseudomonas aeruginosa. Biophys. J. 109: 1429-1438.
Nikaido, H. (1992). Porins and specific channels of bacterial outer membranes. Mol. Microbiol. 6: 435-442.
Niramitranon, J., M.S. Sansom, and P. Pongprayoon. (2016). Why do the outer membrane proteins OmpF from E. coli and OprP from P. aeruginosa prefer trimer? Simulation studies. J Mol Graph Model 65: 1-7. [Epub: Ahead of Print]
Piselli, C., V.K. Golla, R. Benz, and U. Kleinekathöfer. (2023). Importance of the lysine cluster in the translocation of anions through the pyrophosphate specific channel OprO. Biochim. Biophys. Acta. Biomembr 1865: 184086.
Rehm, B.H., G. Boheim, J. Tommassen, and U.K. Winkler. (1994). Overexpression of algE in Escherichia coli: subcellular localization, purification, and ion channel properties. J. Bacteriol. 176: 5639-5647.
Schulz, G.E. (1996). Porins: general to specific, native to engineered passive pores. Curr. Opin. Struc. Biol. 6: 485-490.
Siehnel, R., N.L. Martin and R.E.W. Hancock (1990). Sequence and relatedness in other bacteria of the Pseudomonas aeruginosa oprP gene coding for the phosphate-specific porin P. Mol. Microbiol. 4: 831-838.